spry4 (ZFIN:ZDB-GENE-010803-2)
Organism: Danio rerio
Type: Gene Ontology causal activity model

Annotated activities:
- spry4 acts causally upstream of or within regulation of fibroblast growth factor receptor signaling pathway [mutant phenotype: PMID 21177344]
- spry4 has no recorded molecular function [no data found: GO_REF:0000015]
- spry4 acts causally upstream of or within rhombomere formation [mutant phenotype: PMID 21177344]
- spry4 acts causally upstream of or within hemopoiesis [mutant phenotype: PMID 16089502]
- spry4 acts causally upstream of or within negative regulation of fibroblast growth factor receptor signaling pathway [mutant phenotype: PMID 11520667]
- spry4 acts causally upstream of or within skeletal muscle fiber development [mutant phenotype: PMID 23133395]